OptFlux repository model iCY1106: Biosynthesis of other secondary metabolites:Stilbenoid, diarylheptanoid and gingerol biosynthesis
Organism: an organism that the file does not name
1 reaction and 3 genes.

reaction | equation | compartment | EC | gene rule | PMID
unknown | resveratrol ⇌ piceatannol | mitochondrion | 1.14.-.- | (MA-055-93) or (MA-139-92) or (MA-213-430) | -

Genes: MA-055-93, MA-139-92, MA-213-430